Operon: cotY to cotZ operon
Species: Bacillus subtilis 168
Database: SubtiWiki

Genes in order:
1. cotY (BSU_11750): spore crust protein (insoluble fraction)
2. cotZ (BSU_11740): spore crust anchor protein

Activated by: gerE, gerR
Sigma factor: sigE, sigK
